KRT15 (keratin 15)
Signalling relations curated in SPIKE. Organism: Homo sapiens.

- Interacts with: TEKT4 (Y2H) [PMID 16189514, 17145710]; KIAA0408 (IP) [PMID 16189514]; MAD2L1BP (IP) [PMID 16189514]; RIBC2 (IP) [PMID 16189514]; ZNF638 (IP) [PMID 16189514]; KRT81 (IP) [PMID 16189514]; DGCR6L (IP) [PMID 16189514]; CALCOCO1 (IP) [PMID 16189514, 16713569]; ABLIM1 (IP) [PMID 16189514]; SGF29 (Y2H) [PMID 17145710]; CCDC120 (Y2H) [PMID 17145710]; USP2 (IP) [PMID 16189514]; LNX1 (IP) [PMID 16189514, 16713569]; TXNDC11 (IP) [PMID 16713569]; RHPN1 (IP) [PMID 16189514]; WAC (IP) [PMID 16713569]; HOXB6 (IP) [PMID 16189514]; KRT20 (IP) [PMID 16189514]; FAM107A (Y2H) [PMID 16189514, 17145710]; KRT6B (IP) [PMID 16189514]; KRT6A (IP) [PMID 16189514]; KRT18 (IP) [PMID 16189514]; KRT19 (IP) [PMID 16189514]; LDOC1 (IP) [PMID 16189514]; ABI2 (IP) [PMID 16189514]
- Interacts with: PSMC5 (IP) [PMID 16189514, 16713569]; PSMA1 (IP) [PMID 16189514, 16713569]; PRPH (IP) [PMID 16189514]; APC (Y2H) [PMID 20936779]; ZC2HC1C (IP) [PMID 16189514]; KANSL1 (Y2H) [PMID 16189514]; ARC (IP) [PMID 16189514]; NIF3L1 (IP) [PMID 16189514, 16713569]; TUBGCP4 (Y2H) [PMID 16189514]; RCOR3 (IP) [PMID 16189514]; DEPP1 (IP) [PMID 16189514, 16713569]; NOC4L (Y2H) [PMID 16189514, 17145710]; EXOC8 (IP) [PMID 16189514]; MCM10 (IP) [PMID 16189514]; AMOTL2 (IP) [PMID 16189514]; USHBP1 (IP) [PMID 16713569]; KIAA1217 (IP) [PMID 16189514]; ABI3 (IP) [PMID 16189514]; TSG101 (IP) [PMID 16189514]; PCM1 (IP) [PMID 16189514]; NUDT18 (Y2H) [PMID 16189514, 17145710]; CCDC185 (Y2H) [PMID 16189514]; SMARCD1 (IP) [PMID 16189514]; TCHP (Y2H) [PMID 16189514, 17145710]